Breast cancer by SIRT4
Research Progress of Sirtuin4 in Cancer. Yibing Bai, et al. Front Oncol. 2020;10:562950. PMC7874138, F6

Regulation of breast cancer by SIRT4. Under the condition of high glucose levels, CtBP dimerization helps CtBP to promote glutamine metabolism by inhibiting SIRT4 expression. This action can help maintain the pH homeostasis of cells, promote the growth of breast-cancer cells and inhibit their apoptosis. SIRT4 enhances the sensitivity of ER-positive breast cancer cells to tamoxifen by inhibiting glutamine metabolism and the IL-6-STAT3 signaling pathway.

Text mining of the figure suggests these Homo sapiens genes: IL6, STAT3, SIRT4
